Organism: Homo sapiens
Source: CollecTRI
Content: signed transcription factor to target gene interactions collected from curated and text-mined resources

Repressed targets (3):
- SERPINE1 (serpin family E member 1): NTNU curated (sign from the factor's usual mode); PMID 20969520
- TWIST1 (twist family bHLH transcription factor 1): SIGNOR, TRRUST; PMID 23836662
- SNAI2 (snail family transcriptional repressor 2): SIGNOR, TRRUST; PMID 23836662

Transcription factor: PER2 (period circadian regulator 2)
